Operon: yisR to iolQ operon
Species: Bacillus subtilis 168
Database: SubtiWiki

Genes in order:
1. yisR (BSU_10830): unknown
2. iolQ (BSU_10840): transcription factor (LacI family)
